ZNF613 (Homo sapiens): relations recorded in Comparative Toxicogenomics Database
Pathway Commons computed the links between genes from records about chemicals. Many just mean that two genes share a chemical or a treatment in the cited papers.

ZNF613 has its expression controlled by BRCA1 [PMID 25522274].
ZNF613 is affected by CGP 52608 [PMID 28238834]; copper(II) sulfate [PMID 19549813]; iron dichloride [PMID 35984750]; propanal [PMID 26079696]; temozolomide [PMID 31758290]; valproic acid [PMID 28001369].
ZNF613 is in a complex with RORA.